Enzyme: hippurate hydrolase
EC 3.5.1.32
Class: Hydrolases > Acting on carbon-nitrogen bonds, other than peptide bonds > In linear amides
Systematic name: N-benzoylamino-acid amidohydrolase

Reaction
hippurate + H2O = benzoate + glycine

Reactions in KEGG
Hippurate + H2O <=> Benzoate + Glycine (R01424)

Substrates
hippurate; H2O

Products
benzoate; glycine

Comment
Acts on various N-benzoylamino acids.

Orthologs
hippurate hydrolase (hipO, K01451)

History
EC 3.5.1.32 created 1972

References
Rohr M. Hippurathydrolase, ein neues Enzym aus Mikroorganismen. I Mitt. Induzierte Biosynthese in Fusarium semitectum. Darstellung einer gereinigten Enzympraparation und Untersuchungen zur Substratspezifitat. Monatchefte Chem 99:2255-2277 (1968)
Rohr M. Hippurathydrolase, ein neues Enzym aus Mikroorganismen. II Mitt. Enzymeigenschaften. Monatchefte Chem 99:2278-2290 (1968)
